Dmrt1 (doublesex and mab-3 related transcription factor 1)
Mus musculus, TRRUST v2

Content: regulatory links found by sentence-based text mining and checked by hand

Repressed targets (1):
- Sox2 (SRY (sex determining region Y)-box 2): PMID 24029916
